4-amino-3-chlorophenol
Rattus norvegicus, Comparative Toxicogenomics Database, MeSH C099674

Effects on cell and tissue processes:
- 4-amino-3-chlorophenol results in increased positive regulation of cell death, in Kidney Cortex, Cells, Cultured (PMID 25446496)
